EC 5.4.2.7: phosphopentomutase (BRENDA)
Reaction: alpha-D-ribose 1-phosphate = D-ribose 5-phosphate
Class: Isomerases > Intramolecular transferases > Phosphotransferases (phosphomutases)
Synonyms: Phosphodeoxyribomutase, Phosphomutase, deoxyribose, Deoxyribose phosphomutase, Deoxyribomutase, Phosphoribomutase, alpha-D-Glucose-1,6-bisphosphate:deoxy-D-ribose-1-phosphate phosphotransferase, EC 2.7.5.6, PPM, phosphopentomutase, PPMase, PGM3, deoB, alpha-D-ribose1,5-phosphomutase
BRENDA pathways: purine metabolism
KEGG pathways: Pentose phosphate pathway; Purine metabolism
MetaCyc pathways: 2-deoxy-alpha-D-ribose 1-phosphate degradation; purine ribonucleosides degradation

Kammen, H.O.; Koo, R. Phosphopentomutases. I. Identification of two activities in rabbit tissues (1969), J. Biol. Chem., 244, 4888-4893.
Organisms: Oryctolagus cuniculus
Substrates and products: Deoxyribose 1-phosphate -> Deoxyribose 5-phosphate
Metals and ions: Mg2+ (stimulates)
Activators (+): Cys (enhances activity, particularly in presence of Mg2+); glucose 1,6-diphosphate (required for maximal activity)
Source tissue: liver
Molecular weight: 86000 Da (gel filtration)
pH optimum: 7.5-8.5

Hammer-Jespersen, K.; Munch-Petersen, A. Phosphodeoxyribomutase from Escherichia coli. Purification and some properties (1970), Eur. J. Biochem., 17, 397-407.
Organisms: Escherichia coli
Protein: K12, mutant dra-thy-
Substrates and products: D-ribose 1-phosphate -> D-ribose 5-phosphate; Deoxyribose 1-phosphate -> Deoxyribose 5-phosphate
Metals and ions: Co2+ (activity is dependent on Mn2+, Ni2+ or Co2+. Optimal concentration: 0.05-0.06 mM); Mn2+ (activity is dependent on Mn2+, Ni2+ or Co2+. Optimal concentration: 0.05-0.06 mM); Ni2+ (activity is dependent on Mn2+, Ni2+ or Co2+. Optimal concentration: 0.05 mM with deoxyribose 1-phosphate and 0.09 mM with ribose 1-phosphate as substrate)
Activators (+): Deoxyribose-1,5-diphosphate (10fold stimulation, Km: 0.00017 mM, optimal concentration: 0.0014 mM); glucose 1,6-diphosphate (3fold stimulation, Km: 0.00008 mM, optimal concentration: 0.0007 mM); ribose-1,5-diphosphate (10fold stimulation, Km: 0.00017 mM, optimal concentration: 0.0014 mM)
Inhibitors (-): Ca2+ (in presence of 0.2 mM CoCl2); Cd2+ (in presence of 0.2 mM CoCl2); Cu2+ (in presence of 0.2 mM CoCl2); Fe3+ (in presence of 0.2 mM CoCl2); phosphate (50 mM, 95% inhibition); SO42- (50 mM, 85% inhibition); Zn2+ (in presence of 0.2 mM CoCl2)
KM: 0.013 mM for deoxyribose 1-phosphate; 0.043 mM for ribose 1-phosphate
Specific activity: 15.5 µmol/min/mg
Subunits: monomer (1 * 43000, enzyme form I, II and III, SDS-PAGE)
Molecular weight: 32000 Da (gel filtration); 43000 Da (1 * 43000, enzyme form I, II and III, SDS-PAGE)
pH optimum: 8

Munch-Petersen, A.; Nygaard, R.; Hammer-Jespersen, K.; Fiil, N. Mutants constitutive for nucleoside-catabolizing enzymes in Escherichia coli K12. Isolation characterization and mapping (1972), Eur. J. Biochem., 27, 208-215.
Organisms: Escherichia coli
Protein: wild-type and constitutive mutants
Substrates and products: D-ribose 1-phosphate -> D-ribose 5-phosphate

Nygaard, P. Nucleoside-catabolizing enzymes in Salmonella typhimurium. Induction by ribonucleotides (1973), Eur. J. Biochem., 36, 267-272.
Organisms: Salmonella enterica subsp. enterica serovar Typhimurium
Protein: wild-type and regulatory mutants
Substrates and products: D-ribose 1-phosphate -> D-ribose 5-phosphate

Leer, J.C.; Hammer-Jespersen, K. Multiple forms of phosphodeoxyribomutase from Escherichia coli. Physical and chemical characterization (1975), Biochemistry, 14, 599-607.
Organisms: Escherichia coli
Substrates and products: D-ribose 1-phosphate -> D-ribose 5-phosphate
Activators (+): ribose-1,5-diphosphate (stimulates, Km: 0.00024 mM for enzyme form I, 0.00027 mM for enzyme form II and 0.00029 mM for enzyme form III)
KM: 0.014 mM for deoxyribose 1-phosphate (enzyme form I); 0.015 mM for deoxyribose 1-phosphate (enzyme form II); 0.022 mM for deoxyribose 1-phosphate (enzyme form III)
Specific activity: 142 µmol/min/mg
Molecular weight: 45000 Da (equilibrium centrifugation)
Thermal stability: 25 °C (half-life of the cobalt-enzyme in 1 mM EDTA: 15 min for enzyme form I, 31 min for enzyme form II)
Purification: multiple forms: I, II, II-1 and III-2

Tozzi, M.G.; Catalani, R.; Ipata, P.L.; Mura, U. A coupled optical enzyme assay of phosphomutase (1982), Anal. Biochem., 123, 265-269.
Organisms: Escherichia coli
Substrates and products: D-ribose 1-phosphate -> D-ribose 5-phosphate
Application: analysis (a coupled optical enzyme assay)

Ipata, P.L.; Sgarrella, F.; Catalani, R.; Tozzi, M.G. Induction of phosphoribomutase in Bacillus cereus growing on nucleosides (1983), Biochim. Biophys. Acta, 755, 253-256.
Organisms: Bacillus cereus
Natural substrates and products: Ribose 1-phosphate -> ? (inducible enzyme. In order to enter the pentose phosphate cycle ribose 1-phosphate must be isomerized to ribose 5-phosphate)
Substrates and products: D-ribose 1-phosphate -> D-ribose 5-phosphate

Barsky, D.L.; Hoffee, P.A. Purification and characterization of phosphopentomutase from rat liver (1983), Biochim. Biophys. Acta, 743, 162-171.
Organisms: Rattus norvegicus
Substrates and products: D-ribose 1-phosphate -> D-ribose 5-phosphate; Deoxyribose 1-phosphate -> Deoxyribose 5-phosphate (at 25% of the activity relative to ribose 1-phosphate); Glucose 1-phosphate -> ? (at 2.4% of the activity relative to ribose 1-phosphate)
Metals and ions: Mg2+ (stimulates); Mg2+ (optimal concentration 0.2 mM); Mn2+ (stimulates, optimal concentration is 0.2 mM)
Activators (+): Cys (activates); glucose 1,6-diphosphate (activates, optimal concentration 0.01 mM)
Inhibitors (-): AsO43-
KM: 0.083 mM for deoxyribose 1-phosphate; 0.13 mM for ribose 1-phosphate
Source tissue: liver
Subunits: dimer (2 * 32500, SDS-PAGE)
Molecular weight: 32500 Da (2 * 32500, SDS-PAGE); 65000 Da (disc gel electrophoresis)
pH optimum: 7.5-8.5
Thermal stability: 50 °C (pH 8, rapid loss of activity in absence of glucose 1,6-diphosphate, 70% loss of activity after 10 min, complete loss of activity after 1 h. Completely stable for 90 min in presence of 11 mM glucose 1,6-diphosphate)
Stability: glucose 1,6-diphosphate protects against thermal inactivation
Storage: 4°C, Tris buffer or phosphate buffer, pH 7-8, stable for 1 month

Barbas, C.F.; Wong, C.H. Overexpression and substrate specificity studies of phosphodeoxyribomutase and thymidine phosphorylase (1991), Bioorg. Chem., 19, 261-269.
Organisms: Escherichia coli
Natural substrates and products: 2-Deoxyribose 5-phosphate -> ?
Substrates and products: 2-deoxyribose 5-phosphate -> 2-deoxyribose 1-phosphate; D-Arabinose 5-phosphate -> D-Arabinose 1-phosphate; D-ribose 1-phosphate -> D-ribose 5-phosphate (only the reverse reaction is mentioned: D-ribose 5-phosphate to D-ribose 1-phosphate)
Cloning: overexpression in Escherichia coli JM105

Hamamoto, T.; Noguchi, T.; Midorikawa, Y. Phosphopentomutase of Bacillus stearothermophilus TH6-2: the enzyme and its gene ppm (1998), Biosci. Biotechnol. Biochem., 62, 1103-1108.
Organisms: Escherichia coli, Geobacillus stearothermophilus, Geobacillus stearothermophilus TH6-2
Protein: TH6-2 [Geobacillus stearothermophilus, Geobacillus stearothermophilus TH6-2]
Natural substrates and products: alpha-D-ribose 1-phosphate -> D-ribose 5-phosphate (PPM is involve in the salvage pathway of nucleoside synthesis) [Geobacillus stearothermophilus]; the enzyme is involved in the salvage pathway of nucleoside synthesis [Geobacillus stearothermophilus, Geobacillus stearothermophilus TH6-2]
Substrates and products: 2,3-dideoxyribose 5-phosphate -> 2,3-dideoxyribose 1-phosphate [Geobacillus stearothermophilus, Geobacillus stearothermophilus TH6-2]; 2,3-dideoxyribose 5-phosphate <=> 2,3-dideoxyribose 1-phosphate [Geobacillus stearothermophilus]; 2-deoxy-D-ribose 5-phosphate <=> 2-deoxy-D-ribose 1-phosphate [Geobacillus stearothermophilus]; 2-deoxyribose 5-phosphate -> 2-deoxyribose 1-phosphate [Escherichia coli]; 2-deoxyribose 5-phosphate -> 2-deoxyribose 1-phosphate (at 156% of the activity relative to ribose 5-phosphate) [Geobacillus stearothermophilus, Geobacillus stearothermophilus TH6-2]; alpha-D-ribose 1-phosphate <=> D-ribose 5-phosphate [Geobacillus stearothermophilus]; arabinose 5-phosphate <=> arabinose 1-phosphate [Geobacillus stearothermophilus]; D-Arabinose 5-phosphate -> D-Arabinose 1-phosphate [Escherichia coli]; D-Arabinose 5-phosphate -> D-Arabinose 1-phosphate (at 8.61% of the activity relative to ribose 5-phosphate) [Geobacillus stearothermophilus, Geobacillus stearothermophilus TH6-2]; D-ribose 1-phosphate -> D-ribose 5-phosphate (only the reverse reaction is mentioned: D-ribose 5-phosphate to D-ribose 1-phosphate) [Escherichia coli, Geobacillus stearothermophilus, Geobacillus stearothermophilus TH6-2]
Specific activity: 41.7 µmol/min/mg [Geobacillus stearothermophilus]
Subunits: monomer [Escherichia coli]; monomer (1 * 48000, SDS-PAGE) [Geobacillus stearothermophilus]; monomer (1 * 43735, calculation from nucleotide sequence) [Geobacillus stearothermophilus]; monomer (1 * 43735, deduced from nucleotide sequence) [Geobacillus stearothermophilus]
Molecular weight: 43735 Da (1 * 43735, calculation from nucleotide sequence) [Geobacillus stearothermophilus]; 43735 Da (1 * 43735, deduced from nucleotide sequence) [Geobacillus stearothermophilus]; 48000 Da (1 * 48000, SDS-PAGE) [Geobacillus stearothermophilus]; 53000 Da (gel filtration) [Geobacillus stearothermophilus]
pH optimum: 7.5 (at 50°C) [Geobacillus stearothermophilus]
Temperature optimum: 45 °C [Escherichia coli]; 65 °C (ribose 1-phosphate synthesis, at pH 8.0) [Geobacillus stearothermophilus]; 65 °C (at pH 8.0) [Geobacillus stearothermophilus]
pI: 4.85 (isoelectric focusing) [Geobacillus stearothermophilus]
pH stability: 6-9 (50°C, 1 h, stable) [Geobacillus stearothermophilus]
Thermal stability: 50 °C (pH 6.0-9.0, 1 h, stable) [Geobacillus stearothermophilus]; 55 °C (pH 8.0, 15 min, completely stable below) [Geobacillus stearothermophilus]; 55-70 °C (no loss of activity at 55°C at pH 8.0 after 15 min, complete loss of activity after 15 min at 70°C and pH 8.0) [Geobacillus stearothermophilus]; 70 °C (pH 8.0, 15 min, stable) [Geobacillus stearothermophilus]
Cloning: overexpression in Escherichia coli [Geobacillus stearothermophilus]
Purification: recombinant PPM, Toyopearl HW-55, DEAE-Toyopearl, Butyl-Toyopearl, Sephacryl S-330 [Geobacillus stearothermophilus]
Names used: PPM [Geobacillus stearothermophilus]

Rashid, N.; Imanaka, H.; Fukui, T.; Atomi, H.; Imanaka, T. Presence of a novel phosphopentomutase and a 2-deoxyribose 5-phosphate aldolase reveals a metabolic link between pentoses and central carbon metabolism in the hyperthermophilic archaeon Thermococcus kodakaraensis (2004), J. Bacteriol., 186, 4185-4191.
Organisms: Thermococcus kodakarensis
Protein: TK1777 (Q6I7B6) (KOD1)
Substrates and products: 2-deoxy-D-ribose 1-phosphate -> 2-deoxy-D-ribose 5-phosphate; trace levels of activity with glucose 1-phosphate and mannose 1-phosphate. No activity with fructose 1-phosphate, N-acetylglucosamine 1-phosphate and 3-phosphoglycerate
Metals and ions: Mg2+ (1 mM, high activation); Mn2+ (1 mM, 50% of the activation with Mg2+); Ni2+ (1 mM, 70% of the activation with Mg2+); Zn2+ (1 mM, 45% of the activation with Mg2+)
KM: 2.5 mM for 2-deoxy-D-ribose 1-phosphate (90°C)
kcat: 173 s-1 for 2-deoxy-D-ribose 1-phosphate (90°C)
Specific activity: 210 µmol/min/mg
Subunits: tetramer
Molecular weight: 210000 Da (gel filtration)
Temperature optimum: 90 °C
Temperature range: 70-100 °C (70°C: about 55% of maximal activity, 100°C: about 90% of maximal activity)
Thermal stability: 100 °C (half-life: 90 min)
Cloning: expression in Escherichia coli
Purification: partial
Names used: PPM

Taverna-Porro, M.; Bouvier, L.A.; Pereira, C.A.; Montserrat, J.M.; Iribarren, A.M. Chemoenzymic preparation of nucleosides from furanoses (2008), Tetrahedron Lett., 49, 2642-2645.
Organisms: Escherichia coli
Substrates and products: 2-deoxy-D-ribose 5-phosphate <=> 2-deoxy-D-ribose 1-phosphate; alpha-D-arabinose 5-phosphate -> alpha-D-arabinose 1-phosphate; alpha-D-pentose 5-phosphate -> alpha-D-pentose 1-phosphate; alpha-D-ribose 1-phosphate <=> alpha-D-ribose 5-phosphate; does not accept 2,3-dideoxyribose 5-phosphate as substrate
Metals and ions: Mn2+ (dependent on)
Activators (+): D-glucose 1,6-diphosphate
pH optimum: 7
Temperature optimum: 45 °C
Names used: PPM

Horinouchi, N.; Kawano, T.; Sakai, T.; Matsumoto, S.; Sasaki, M.; Mikami, Y.; Ogawa, J.; Shimizu, S. Screening and characterization of a phosphopentomutase useful for enzymatic production of 2-deoxyribonucleoside (2009), N. Biotechnol., 26, 75-82.
Organisms: Escherichia coli, Lysinibacillus sphaericus, Lysinibacillus sphaericus AKU 229
Protein: deoB (P0A6K6) [Escherichia coli]; B3ITC5 [Lysinibacillus sphaericus, Lysinibacillus sphaericus AKU 229]
Natural substrates and products: alpha-D-ribose 1-phosphate -> D-ribose 5-phosphate [Lysinibacillus sphaericus, Escherichia coli, Lysinibacillus sphaericus AKU 229]
Metals and ions: Mn2+ [Lysinibacillus sphaericus]
Molecular weight: 43000 Da (determined by SDS-PAGE) [Lysinibacillus sphaericus]; 46000 Da (determined by SDS-PAGE) [Escherichia coli]
Cloning: for expression in Escherichia coli BL21 star DE3 cells [Escherichia coli]; into the vectors pT7BlueT, pBluescript II SK, pTK7, and pET-21a+ for expression in Escherichia coli BL21 star DE3 cells [Lysinibacillus sphaericus]
Application: biotechnology (the Escherichia coli expressing Bacillus sphaericus phosphopentomutase is an excellent catalyst as to production of 2'-deoxyribonucleoside in the presence of acetaldehyde and phosphorylated compounds) [Lysinibacillus sphaericus]
Names used: phosphopentomutase [Lysinibacillus sphaericus, Escherichia coli]; PPMase [Lysinibacillus sphaericus, Escherichia coli]

Panosian, T.D.; Nannemann, D.P.; Bachmann, B.O.; Iverson, T.M. Crystallization and preliminary X-ray analysis of a phosphopentomutase from Bacillus cereus (2010), Acta Crystallogr. Sect. F, 66, 811-814.
Organisms: Bacillus cereus, Bacillus cereus ATCC 14579D
Substrates and products: alpha-D-ribose 1-phosphate <=> D-ribose 5-phosphate [Bacillus cereus, Bacillus cereus ATCC 14579D]
Subunits: x * 44000, SDS-PAGE [Bacillus cereus]
Molecular weight: 44000 Da (x * 44000, SDS-PAGE) [Bacillus cereus]
Crystal structure: hanging drop vapor diffusion method, using 100 mM Bis-Tris pH 5.5, 50 mM MnCl2, 13-16% PEG 3350, and 25-100 mM NH4CH3COO [Bacillus cereus]
Cloning: expressed in Escherichia coli BL21-Gold (DE3) cells [Bacillus cereus]
Purification: HisTrap HP column chromatography and Superdex 200 gel filtration [Bacillus cereus]
Names used: PPM [Bacillus cereus]

Panosian, T.D.; Nannemann, D.P.; Watkins, G.R.; Phelan, V.V.; McDonald, W.H.; Wadzinski, B.E.; Bachmann, B.O.; Iverson, T.M. Bacillus cereus phosphopentomutase is an alkaline phosphatase family member that exhibits an altered entry point into the catalytic cycle (2011), J. Biol. Chem., 286, 8043-8054.
Organisms: Bacillus cereus, Bacillus cereus ATCC 14579
Protein: deoB (Q818Z9) [Bacillus cereus, Bacillus cereus ATCC 14579]
Substrates and products: alpha-D-ribose 1-phosphate <=> D-ribose 5-phosphate [Bacillus cereus, Bacillus cereus ATCC 14579]
Metals and ions: Mn2+ (only Mn2+-incorporated enzyme shows significant enzyme activity) [Bacillus cereus]; not dependent on Zn2+, Ni2+, Mg2+, and Co2+ [Bacillus cereus]
Activators (+): D-Glucose 1,6-bisphosphate (there is a concentration-dependent enhancement of PPM activity between 0.0001 mM and 0.0025 mM D-glucose 1,6-bisphosphate) [Bacillus cereus]
KM: 0.263 mM for D-ribose 5-phosphate (in 25 mM Tris-HCl, pH 8.0, and 0.1 mM MnCl2, 0.0005 mM glucose 1,6-bisphosphate,at 23°C) [Bacillus cereus]
kcat: 10.2 s-1 for D-ribose 5-phosphate (in 25 mM Tris-HCl, pH 8.0, and 0.1 mM MnCl2, 0.0005 mM glucose 1,6-bisphosphate,at 23°C) [Bacillus cereus]
Post-translational modification: phosphoprotein (protein phosphorylation activates the enzyme) [Bacillus cereus]
Subunits: x * 44000, SDS-PAGE [Bacillus cereus]
Molecular weight: 44000 Da (x * 44000, SDS-PAGE) [Bacillus cereus]
Crystal structure: enzyme alone, co-crystallized with ribose 5-phosphate, co-crystallized with glucose 1,6-bisphosphate, and following activation with glucose 1,6-bisphosphate, hanging drop vapor diffusion method, using 100 mM Bis-Tris, pH 5.5, 50 mM MnCl2, 14% (w/v) polyethylene glycol 3350, and 75 mM NH4CH3COO [Bacillus cereus]
Cloning: expressed in Escherichia coli BL21-Gold (DE3) cells [Bacillus cereus]
Names used: PPM [Bacillus cereus]

Iverson, T.M.; Panosian, T.D.; Birmingham, W.R.; Nannemann, D.P.; Bachmann, B.O. Molecular differences between a mutase and a phosphatase: investigations of the activation step in Bacillus cereus phosphopentomutase (2012), Biochemistry, 51, 1964-1975.
Organisms: Bacillus cereus, Bacillus cereus DSM 31
Protein: deoB (Q818Z9) [Bacillus cereus, Bacillus cereus DSM 31]
Natural substrates and products: alpha-D-ribose 1-phosphate <=> alpha-D-ribose 5-phosphate [Bacillus cereus, Bacillus cereus DSM 31]
Metals and ions: Mn2+ (a di-Mn2+ enzyme) [Bacillus cereus]
Activators (+): glucose 1,6-bisphosphate (required for activation. The conformational change in Lys240 alters the affinity of the enzyme for the activator) [Bacillus cereus]
Function: the active site is located between two independently folded domains. The enzyme engages substrates when the active site nucleophile, Thr85, is phosphorylated [Bacillus cereus]
Post-translational modification: phosphoprotein (phosphorylation of the active site nucleophile, Thr85, activates the enzyme, structure comparison of activated phosphorylated and unactivated unphosphorylated enzymes, phosphorylation-dependent interdomain orientation, overview) [Bacillus cereus]
Variants: D156A (site-directed mutagenesis, the D156A variant displays a dramatically reduced level of phosphorylation of the active site Thr85 compared to the wild-type, and does not acquire phosphatase activity) [Bacillus cereus]; K240A (site-directed mutagenesis, the K240A variant can be phosphorylated by the small molecule activator glucose 1,6-bisphosphate like the wild-type enzyme) [Bacillus cereus]; T85E (site-directed mutagenesis, the T85E variant mimics the active site charge of the activated state of the enzyme, the affinity for activator glucose 1,6-bisphosphate is 4.5fold reduced compared to the wild-type enzyme) [Bacillus cereus]; T85Q (site-directed mutagenesis, the T85Q variant mimics the active site charge of the unactivated state of the enzyme, the affinity for activator glucose 1,6-bisphosphate is only slightly reduced compared to the wild-type enzyme) [Bacillus cereus]
Subunits: the active site is located between two independently folded domains [Bacillus cereus]
pH optimum: 8 (assay at) [Bacillus cereus]
Temperature optimum: 20-22 °C (assay at) [Bacillus cereus]
Stability: the phosphoenzyme is stable throughout purification and crystallization [Bacillus cereus]
Crystal structure: purified recombinant detagged wild-type and mutant T85Q and T85E enzymes free or in complex with glucose 1,6-bisphosphate, hanging drop vapor diffusion method, for the free enzyme crystals: mixing of 10 mg/ml protein in 25mM Tris-HCl, pH 7.5, and 1 mM MnCl2, with reservoir solution containing 100 mM Bis-Tris, pH 5.5, 50 mM MnCl2, 17% PEG 3350 (wild-type) or 13% PEG 3350 (mutant T85Q), and 75 mM NH4CH3COO, for the complex crystals: mixing of 10 mg/ml protein in 5 mM glucose 1,6-bisphosphate, 25 mM Tris-HCl, pH 7.4, and 1 mM MnCl2 with a reservoir solution containing 100 mM Bis-Tris, pH 5.5, 50 mM MnCl2, 14% PEG 3350, and 50 mM NH4CH3COO, X-ray diffraction structure determination and analysis at 1.8-2.3 A resolution [Bacillus cereus]
Cloning: expression of His-tagged wild-type and mutant enzymes in Escherichia coli strain BL21(DE3) [Bacillus cereus]
Purification: recombinant His-tagged wild-type and mutant enzymes from Escherichia coli strain BL21(DE3) by nickel affinity chromatography, His-tag removal by thrombin cleavage, followed by gel filtration [Bacillus cereus]

Walther, T.; Baylac, A.; Alkim, C.; Vax, A.; Cordier, H.; Francois, J.M. The PGM3 gene encodes the major phosphoribomutase in the yeast Saccharomyces cerevisiae (2012), FEBS Lett., 586, 4114-4118.
Organisms: Saccharomyces cerevisiae
Natural substrates and products: alpha-D-ribose 1-phosphate -> alpha-D-ribose 5-phosphate; Pgm3 functions as the major phosphoribomutase in vivo
Substrates and products: phosphoglucomutases Pgm1, Pgm2, and Pgm3, EC 5.4.2.2, of Saccharomyces cerevisiae show ability to interconvert ribose-1-phosphate and ribose-5-phosphate. The purified proteins, studied in vitro with regard to their kinetic properties on glucose-1-phosphate and ribose-1-phosphate, are all active on both substrates with Pgm1 exhibiting only residual activity on ribose-1-phosphate. The Pgm2 and Pgm3 proteins have almost equal kinetic properties on ribose-1-phosphate, but Pgm2 has a 2000times higher preference for glucose-1-phosphate when compared to Pgm3
Metals and ions: Mg2+ (required)
Activators (+): D-Glucose 1,6-bisphosphate (required)
KM: 0.5-3 mM for alpha-D-ribose 1-phosphate (recombinant His-tagged Pgm2, pH 7.5, 30°C); 0.75 mM for alpha-D-ribose 1-phosphate (recombinant His-tagged Pgm3, pH 7.5, 30°C)
Specific activity: 0.06 µmol/min/mg (purified recombinant His-tagged Pgm1, pH 7.5, 30°C); 0.29 µmol/min/mg (purified recombinant His-tagged Pgm3, pH 7.5, 30°C); 0.32 µmol/min/mg (purified recombinant His-tagged Pgm2, pH 7.5, 30°C)
Function: malfunction (only a deletion mutant of PGM3, not of PGM1 or PGM2, hyperaccumulates ribose-1-phosphate, and shows a strongly increased concentration of ribose 1-phosphate and completely defective recycling of ribose 1-phosphate upon glucose-induced purine nucleoside recycling via the purine salvage pathway)
pH optimum: 7.5 (assay at)
Temperature optimum: 30 °C (assay at)
Cloning: genes pgm1, pgm2, and pgm3, cloning in Escherichia coli strain DH5alpha, expression of His-tagged enzymes in Escherichia coli strain BL21 (DE3)
Purification: recombinant His-tagged Pgm1, Pgm2, and Pgm3 from Escherichia coli strain BL21 (DE3)
Names used: PGM3; Phosphoribomutase

Moustafa, H.M.; Zaghloul, T.I.; Zhang, Y.H. A simple assay for determining activities of phosphopentomutase from a hyperthermophilic bacterium Thermotoga maritima (2016), Anal. Biochem., 501, 75-81 .
Organisms: Thermotoga maritima
Protein: deoB (Q9WY14)
Natural substrates and products: alpha-D-ribose 1-phosphate <=> alpha-D-ribose 5-phosphate; alpha-D-ribose 5-phosphate <=> alpha-D-ribose 1-phosphate
Metals and ions: Mn2+ (required, 100% activity at 0.1 mM); the presence of Ni2+, Co2+, Zn2+, and Cu2+ enhances enzyme activities, but not as much as Mn2+
Activators (+): 2-mercaptoethanol (100% activity at 0.5 mM); alpha-D-glucose1,6-bisphosphate; dithiothreitol (100% activity at 0.5 mM)
KM: 0.75 mM for alpha-D-ribose 5-phosphate (at pH 7.5 and 60°C); 1.2 mM for alpha-D-ribose 5-phosphate (at pH 7.5 and 90°C)
kcat: 55.6 s-1 for alpha-D-ribose 5-phosphate (at pH 7.5 and 60°C); 185 s-1 for alpha-D-ribose 5-phosphate (at pH 7.5 and 90°C)
kcat/KM: 74.1 mM-1 s-1 for alpha-D-ribose 5-phosphate (at pH 7.5 and 60°C); 154 mM-1 s-1 for alpha-D-ribose 5-phosphate (at pH 7.5 and 90°C)
Specific activity: 14 µmol/min/mg (crude enzyme, at pH 7.5 and 90°C); 57.8 µmol/min/mg (after 4.1fold purification, at pH 7.5 and 90°C)
Subunits: x * 42000, SDS-PAGE
pH optimum: 7.5 (in 100 mM MOPS buffer)
pH range: 6.5-8 (about 40% activity at pH 6.5, more than 70% activity between pH 7.0 and 8.0)
Temperature optimum: 90 °C
Temperature range: 30-100 °C (about 30% activity at 30°C, about 40% activity at 40°C, about 50% activity at 50°C, about 60% activity at 60°C, about 70% activity at 70°C, about 80% activity at 80°C, 100% activity at 90°C, about 90% activity at 100°C)
Cloning: expressed in Escherichia coli BL21 (DE3) cells
Purification: IMAC Ni-charged resin column chromatography, and Superdex 200 gel filtration
Names used: alpha-D-ribose1,5-phosphomutase; PPM

Rivero, C.W.; De Benedetti, E.C.; Gallego, F.L.; Pessela, B.C.; Guisan, J.M.; Trelles, J.A. Biosynthesis of an antiviral compound using a stabilized phosphopentomutase by multipoint covalent immobilization (2017), J. Biotechnol., 249, 34-41 .
Organisms: Escherichia coli, Escherichia coli ATCC 4157
Natural substrates and products: alpha-D-ribose 1-phosphate -> D-ribose 5-phosphate [Escherichia coli, Escherichia coli ATCC 4157]
Metals and ions: Mn2+ (highest activity at 0.1 mM) [Escherichia coli]
Activators (+): alpha-D-Glucose 1,6-bisphosphate (about 7fold increase of activity at 0.001 mM) [Escherichia coli]
Subunits: x * 43000, SDS-PAGE [Escherichia coli]
Thermal stability: 50 °C (enzyme immobilized on CNBr-Ag is completely inactive after 16 h incubation at 50°C. Enzymes immobilized on cyanogen bromide or glyoxyl agarose maintain 100% of their initial activity after 16 h at 50°C. Enzyme immobilized on monoaminoethyl-N-aminoethyl-glutaraldehyde or monoaminoethyl-N-aminoethyl-agarose loses more than 50% of its initial activity after 16 h at 50°C) [Escherichia coli]
Stability: using 10% (v/v) glycerol, the enzyme maintains 86% of its initial activity at pH 10.0 after 18 h incubation [Escherichia coli]
Cloning: expressed in Escherichia coli BL21(DE3) cells [Escherichia coli]
Purification: HisTrap column chromatography [Escherichia coli]
Names used: PPM [Escherichia coli]

Meyer, F.; Keller, P.; Hartl, J.; Groeninger, O.G.; Kiefer, P.; Vorholt, J.A. Methanol-essential growth of Escherichia coli (2018), Nat. Commun., 9, 1508 .
Organisms: Escherichia coli, Escherichia coli MeSV1
Natural substrates and products: alpha-D-ribose 1-phosphate -> D-ribose 5-phosphate [Escherichia coli, Escherichia coli MeSV1]
Names used: deoB [Escherichia coli]